MNXR170709: poly(3-hydroxybutyrate) depolymerase

Reaction: [(3R)-hydroxybutanoate](n) + H2O = [(3R)-hydroxybutanoate](n-3) + (3R)-hydroxybutanoate trimer
Not balanced or not checked.
Compounds:
- [(3R)-hydroxybutanoate](n) (MNXM1088902; rheaP:14464)
- H2O (WATER; mnx:WATER), H2O, charge 0, SMILES [H]O[H]
- [(3R)-hydroxybutanoate](n-3) (MNXM1088911; rheaP:14520)
- (3R)-hydroxybutanoate trimer (MNXM746162; chebi:140385), C12H19O7, charge -1, SMILES C[C@H](CC(=O)[O-])OC(=O)C[C@@H](C)OC(=O)C[C@@H](C)O
EC numbers: 3.1.1.75 (poly(3-hydroxybutyrate) depolymerase)

The same reaction in each source database:
- Rhea 56396: [(3R)-hydroxybutanoate](n) + H2O = [(3R)-hydroxybutanoate](n-3) + (3R)-hydroxybutanoate trimer + H(+)
